RPL38: pathway-derived functional interactions
Reactome functional interaction network. Organism: Homo sapiens.

RPL38 acts on [catalysis, same complex, shared input] EEF1A1.
RPL38 acts on [catalysis] EIF2S1, EIF2S2, EIF2S3.
RPL38 acts on and is acted on by [catalysis, same complex, shared input] FAU, RPL10, RPL10A, RPL11, RPL12, RPL13, RPL13A, RPL14, RPL15, RPL17, RPL18, RPL18A, RPL19, RPL21, RPL22, RPL23, RPL23A, RPL24, RPL26, RPL27, RPL27A, RPL28, RPL29, RPL3, RPL30, RPL31, RPL32, RPL34, RPL35, RPL35A, RPL36, RPL36A, RPL37, RPL37A, RPL39, RPL4, RPL41, RPL5, RPL6, RPL7, RPL7A, RPL8, RPL9, RPLP0, RPLP1, RPLP2, RPS10, RPS11, RPS12, RPS13, RPS14, RPS15, RPS15A, RPS16, RPS17, RPS18, RPS19, RPS2, RPS20, RPS21, RPS23, RPS24, RPS25, RPS26, RPS27, RPS27A, RPS28, RPS29, RPS3, RPS3A, RPS4X, RPS4Y1, RPS5, RPS6, RPS7, RPS8, RPS9, RPSA, UBA52.
RPL38 is acted on by [activation] DNAJC3, GRSF1.
RPL38 is acted on by [catalysis, same complex, shared input] SECISBP2.
RPL38 is acted on by [catalysis] SEC11A, SEC11C, SPCS1, SPCS2, SPCS3.
RPL38 is functionally linked, without direction, to [same complex, shared input] CASC3, DDOST, EEFSEC, EIF4A3, EIF4G1, EIF5B, ETF1, GSPT1, GSPT2, IMPACT, MAGOH, MAGOHB, NCBP1, NCBP2, PABPC1, PPP2CA, PPP2R1A, PPP2R2A, RBM8A, RNPS1, RPN1, RPN2, SEC61B, SEC61G, SMG1, SMG5, SMG6, SMG7, SMG8, SMG9, SRP14, SRP19, SRP54, SRP68, SRP72, SRP9, SRPRA, SRPRB, SSR1, SSR2, SSR3, SSR4, TRAM1, UPF1, UPF2, UPF3A, UPF3B.
RPL38 is functionally linked, without direction, to [same complex] EIF2AK4, GCN1.
RPL38 is functionally linked, without direction, to [shared input] DCP1A, EEF2, EIF1AX, PNRC2.